Reaction: a primary linear alkyl sulfate ester + 2-oxoglutarate + O2 = CO2 + succinate + an aldehyde + sulfate
Not balanced or not checked.
Compounds:
- a primary linear alkyl sulfate ester (MNXM1133387; chebi:157685), CH2O4S*, charge -1, SMILES [*]COS(=O)(=O)[O-]
- 2-oxoglutarate (MNXM1368744; chebi:16810), C5H4O5, charge -2, SMILES O=C([O-])CCC(=O)C(=O)[O-]
- O2 (MNXM735438; chebi:15379), O2, charge 0, SMILES O=O
- CO2 (MNXM13; chebi:16526), CO2, charge 0, SMILES O=C=O
- succinate (MNXM25; chebi:30031), C4H4O4, charge -2, SMILES O=C([O-])CCC(=O)[O-]
- an aldehyde (MNXM277; chebi:17478), CHO*, charge 0, SMILES [*]C=O
- sulfate (MNXM58; chebi:16189), O4S, charge -2, SMILES O=S(=O)([O-])[O-]

The same reaction in each source database:
- Rhea: a primary linear alkyl sulfate ester + 2-oxoglutarate + O2 = an aldehyde + sulfate + succinate + CO2 + H(+)

Names: alkyl sulfatase
EC numbers: 1.14.11.77 (alkyl sulfatase)
Source identifiers: Rhea 65716
MetaNetX MNXR200826
